Organism: Pseudomonas aeruginosa PAO1
Location: Unknown
General function: response to antibiotic

## Gene Ontology
Process: response to antibiotic

Protein: chloramphenicol acetyltransferase xenobiotic acetyltransferase (cat, PA0706)